# MYB73 regulon

Organism: Arabidopsis thaliana
Source: AGRIS AtRegNet

Targets (17):
- GUT2 (AT1G27440), Exostosin family protein: direct, Taylor-Teeples et al. 2014, PMID 25533953
- 4CL1 (AT1G51680), 4-coumarate:CoA ligase 1: direct, Taylor-Teeples et al. 2014, PMID 25533953
- KNAT7 (AT1G62990), homeobox knotted-like protein: direct, Taylor-Teeples et al. 2014, PMID 25533953
- VND7 (AT1G71930), vascular related NAC-domain protein 7: direct, Taylor-Teeples et al. 2014, PMID 25533953
- FRA8 (AT2G28110), Exostosin family protein: direct, Taylor-Teeples et al. 2014, PMID 25533953
- PHB (AT2G34710), Homeobox-leucine zipper family protein / lipid-binding START domain-containing protein: direct, Taylor-Teeples et al. 2014, PMID 25533953
- IRX9 (AT2G37090), Nucleotide-diphospho-sugar transferases superfamily protein: direct, Taylor-Teeples et al. 2014, PMID 25533953
- PGSIP1 (AT3G18660), plant glycogenin-like starch initiation protein 1: direct, Taylor-Teeples et al. 2014, PMID 25533953
- ATCAD4 (AT3G19450), GroES-like zinc-binding alcohol dehydrogenase family protein: direct, Taylor-Teeples et al. 2014, PMID 25533953
- IRX1 (AT4G18780), cellulose synthase family protein: direct, Taylor-Teeples et al. 2014, PMID 25533953
- AT4G28370, RING/U-box superfamily protein: direct, Taylor-Teeples et al. 2014, PMID 25533953
- PGSIP3 (AT4G33330), plant glycogenin-like starch initiation protein 3: direct, Taylor-Teeples et al. 2014, PMID 25533953
- MYB46 (AT5G12870), myb domain protein 46: direct, Taylor-Teeples et al. 2014, PMID 25533953
- IRX6 (AT5G15630), COBRA-like extracellular glycosyl-phosphatidyl inositol-anchored protein family: direct, Taylor-Teeples et al. 2014, PMID 25533953
- IRX3 (AT5G17420), Cellulose synthase family protein: direct, Taylor-Teeples et al. 2014, PMID 25533953
- HCT (AT5G48930), hydroxycinnamoyl-CoA shikimate/quinate hydroxycinnamoyl transferase: direct, Taylor-Teeples et al. 2014, PMID 25533953
- LAC17 (AT5G60020), laccase 17: direct, Taylor-Teeples et al. 2014, PMID 25533953

Regulator gene: AT4G37260, myb domain protein 73
